Reaction: 1,2-Diacyl-sn-glycerol(16:0/16:1(9Z)) + CDP-choline = Phosphatidylcholine(16:0/16:1(9Z)) + CMP
Not balanced or not checked.
Compounds:
- 1,2-Diacyl-sn-glycerol(16:0/16:1(9Z)) (MNXM1091511; biggM:12dgr1601619Z)
- CDP-choline (MNXM1103046; chebi:58779), C14H25N4O11P2, charge -1, SMILES C[N+](C)(C)CCOP(=O)([O-])OP(=O)([O-])OC[C@H]1O[C@@H](N2C=CC(N)=NC2=O)[C@H](O)[C@@H]1O
- Phosphatidylcholine(16:0/16:1(9Z)) (MNXM1093719; biggM:pc1601619Z)
- CMP (MNXM1103302; chebi:60377), C9H12N3O8P, charge -2, SMILES NC1=NC(=O)N([C@@H]2O[C@H](COP(=O)([O-])[O-])[C@@H](O)[C@H]2O)C=C1

The same reaction in each source database:
- BiGG: CMP C9H12N3O8P + H+ + Phosphatidylcholine(16:0/16:1(9Z)) = CDPcholine C14H25N4O11P2 + 1,2-Diacyl-sn-glycerol(16:0/16:1(9Z))

Names: CDP-choline: diacylglycerol choline phosphotransferase (16:0/16:1(9Z))

Source identifiers: BiGG CHOPT_PALM_HDE_c
MetaNetX MNXR155275
